betaenone A (cpd38626) in ModelSEED biochemistry

formula C21H34O5, charge 0; SMILES CC[C@@H](C)[C@@H]1[C@]2(C)C(=O)/C(=C\O)[C@@](O)([C@H]3C[C@](C)(O)C[C@@H](C)[C@@H]32)[C@@]1(C)O; InChIKey FHJXKTOXQHRDTL-PSWVRJCXSA-N

Synonyms: (1S,2S,4R,6R,7S,8R,10Z,11S,12R)-12-[(2R)-butan-2-yl]-1,4,11-trihydroxy-10-(hydroxymethylene)-4,6,8,11-tetramethyltricyclo[6.2.2.0(2,7)]dodecan-9-one

ChEBI 145055

Formed in:
- betaenone C <=> betaenone A (rxn55147)
Consumed in:
- NADPH + O2 + H+ + betaenone A => H2O + NADP + stemphyloxin II (rxn55149)